Suppression of Keap1 cysteine oxidation leading to liver inflammation
Adverse outcome pathway 615, AOP-Wiki. Short name: Keap1 cysteine oxidation,liver failure

Abstract:
The Adverse Outcome Pathway (AOP) for Suppression of Keap1 cysteine oxidation Leading to Liver Failure describes a mechanistic sequence linking a redox-regulatory Molecular Initiating Event (MIE)—suppression of oxidation (or adduction) of reactive Keap1 cysteines—to the adverse outcome of liver failure. When Keap1 cysteines remain reduced, the Keap1–Cul3–RBX1 E3 ligase complex persistently ubiquitinates Nrf2, resulting in Nrf2 pathway inhibition. Because Nrf2 transactivates key antioxidant and thiol-metabolism genes (e.g., SLC7A11, GPX4, GCLC/GCLM, HO-1, NQO1), its inhibition diminishes glutathione/NADPH regeneration and cystine import, lowering the hepatocyte’s capacity to detoxify reactive species. This deficit predisposes membranes to lipid peroxidation overload (phospholipid hydroperoxides, PL-OOH), particularly under high labile iron and PUFA-rich conditions, and culminates in ferroptosis-biased hepatocellular death. Progression of cell death precipitates organ-level dysfunction—hyperbilirubinemia, coagulopathy (INR ≥1.5), encephalopathy, and marked transaminase elevation—defining liver failure. The pathway is supported by strong biological plausibility (Keap1–Nrf2 control of antioxidant/ferroptosis-resistance programs) and robust empirical evidence at early KEs (ARE-target suppression, redox capacity loss, lipid peroxidation). Rescue with Nrf2 activators (e.g., sulforaphane, tBHQ), thiol donors (GSH-EE, NAC), and ferroptosis antagonists (ferrostatin-1, liproxstatin-1, deferoxamine) provides functional support for KERs. Prototypical stressors include conditions or agents that maintain Keap1 in a reduction-competent, Nrf2-repressive state (excess thiol buffering; Keap1–Cul3 hyperactivity) or that indirectly depress Nrf2 tone. This AOP aids chemical hazard identification, supports read-across for redox-active materials, and guides discovery of liver-safe formulations by prioritizing protection of the Nrf2–SLC7A11–GPX4 axis.

Events in order:
1. Molecular initiating event: Suppression of Keap1 cysteine oxidation [molecular level]
2. Key event: Increase, Ferroptosis [cellular level]
3. Key event: NFE2/Nrf2 repression [molecular level]
4. Key event: Increase, Lipid peroxidation [molecular level]
5. Adverse outcome: Inflammation, Liver [organ level]

Causal links:
- Suppression of Keap1 cysteine oxidation -> NFE2/Nrf2 repression (adjacent, evidence high, quantitative understanding moderate)
- Increase, Ferroptosis -> Inflammation, Liver (adjacent, evidence moderate, quantitative understanding moderate)
- NFE2/Nrf2 repression -> Increase, Lipid peroxidation (adjacent, evidence high, quantitative understanding moderate)
- Increase, Lipid peroxidation -> Inflammation, Liver (adjacent, evidence high, quantitative understanding moderate)

Prototypical stressors: All-trans retinoic acid; Brusatol; ML385; Hydrogen peroxide (CAS 7722-84-1); Cadmium (CAS 7440-43-9); Zinc (CAS 7440-66-6)

Taxa (evidence): human and other cells in culture (high), Rodentia sp. (high)
Life stages: Adult, reproductively mature (moderate)
Sex: Male (high), Female (moderate)

Background:
This AOP provides a mechanistic framework for how suppression of Keap1 cysteine oxidation keeps Nrf2 repressed, diminishing hepatocellular antioxidant capacity and promoting iron-dependent lipid peroxidation and ferroptosis, ultimately leading to liver failure. The Keap1–Nrf2 node integrates xenobiotic, oxidative, and metabolic stress in hepatocytes; its dysfunction has broad consequences for glutathione synthesis, cystine uptake (SLC7A11), NADPH homeostasis, detoxifying enzymes (NQO1, HO-1), and lipid peroxide reduction via GPX4. This pathway is relevant to pharmaceuticals, botanicals, industrial chemicals, and mixture contexts that dampen Nrf2 signaling or elevate iron/PUFA susceptibility. Applications span regulatory toxicology, drug-induced liver injury (DILI) risk assessment, and formulation design.

Development strategy:
1. Identify and Characterize Key Events (KEs)
1.1 Molecular Initiating Event (MIE)
Focus: Establish suppression of Keap1 cysteine oxidation as the MIE that keeps Keap1–Cul3 active and inhibits Nrf2.
Approach:
-
Biotin-switch/LC–MS to quantify Keap1 cysteine oxidation/adducting status.
-
Nrf2 nuclear translocation (IF/Western) and ARE-luciferase assays ± redox modulators.
Outcome: Define conditions that maintain reduced Keap1 and thresholds for Nrf2 suppression.
1.2 Downstream KEs
Focus: Characterize the cascade from Nrf2 inhibition → loss of thiol/antioxidant capacity → lipid peroxidation overload → ferroptosis → liver failure.
Approach:
-
qPCR/Western for SLC7A11, GPX4, GCLC/GCLM, HO-1, NQO1.
-
Redox metrics: GSH/GSSG, NADPH/NADP+, labile iron pool (calcein quench).
-
Lipid peroxidation: BODIPY-C11, 4-HNE/MDA, GPX4 activity.
-
Cell death mode: ferroptosis rescue (ferrostatin-1, liproxstatin-1, DFO) vs apoptosis markers.
-
Liver function readouts in vivo (ALT/AST, bilirubin, INR, ICG clearance).
Outcome: Temporal and mechanistic links among KEs and AO.
2. Define Key Event Relationships (KERs)
2.1 Biological Plausibility
-
Map Keap1–Cul3–Nrf2 control to ARE gene networks that guard against lipid peroxidation/ferroptosis.
2.2 Empirical Support
-
Dose–response and time-course linking MIE/KE1 suppression to KE2 lipid peroxidation and KE4 cell death; rescue with Nrf2 activators/thiol donors/ferroptosis inhibitors.
2.3 Quantitative Understanding
-
Build response–response models: ARE-target suppression (KE1) vs BODIPY-C11 & GPX4 loss (KE2); KE composites vs ALT/AST/INR.
3. Address Modulating Factors
-
Age, baseline Nrf2 tone, iron overload, membrane PUFA/ACSL4, pentose-phosphate/NADPH capacity, co-medications that alter redox/iron.
4. Expand Domain of Applicability
4.1 Taxonomic: Human hepatocytes (primary, HepaRG), rodents; supportive evidence in other vertebrates.
4.2 Life Stage & Sex: Adult/aged livers (higher iron, comorbidities) often more sensitive; sex hormones may modulate iron handling and Nrf2 tone.

Overall assessment:
This AOP links a well-defined redox control point—Keap1–Cul3-mediated repression of Nrf2 maintained by suppression of Keap1 cysteine oxidation—to liver failure through coherent biochemical and cellular mechanisms. Biological plausibility is high; empirical support is strong for early KEs (Nrf2 inhibition; redox capacity loss; lipid peroxidation) and moderate–strong for hepatocellular ferroptosis contributing to organ-level failure. Further work should refine quantitative thresholds (e.g., composite KE2 scores that predict INR elevation) and characterize population variability (iron burden, baseline Nrf2 tone).

Domain of applicability:
Domain | Relevance | Evidence
Taxonomic Relevance | Humans, rodents | Conservation of Keap1–Nrf2; ferroptosis machinery conserved.
Life Stage | Adults, elderly | Higher iron burden and comorbidities increase sensitivity.
Sex | Both | Minor modulation possible via iron handling/hormones.
Molecular/Cellular | Hepatocytes (Keap1–Nrf2–SLC7A11–GPX4) | Central to redox and lipid-peroxide detox.
Stressors | Redox-active environments inhibiting Keap1 Cys oxidation | Map to chemicals/conditions that depress Nrf2 tone.

Essentiality of the key events:
Key Event (KE) | Essentiality | Rationale and Evidence
MIE: Suppression of Keap1 cysteine oxidation | Strong | Maintains Keap1–Cul3 repression of Nrf2; reversing with Nrf2 activators restores KE1.
KE1: Nrf2 pathway inhibition | Strong | Necessary for reductions in SLC7A11/GPX4; genetic/chemical rescue prevents downstream KEs.
KE2: Lipid-peroxidation overload | Strong | Required for ferroptosis; lipid peroxide scavengers/ferroptosis inhibitors block KE4.
KE3: Hepatocyte ferroptosis | Strong | Blocking ferroptosis improves biochemical function and prevents AO progression.
AO: Liver failure | Outcome | Resultant organ-level dysfunction from cumulative hepatocellular loss.

Weight of evidence:
1. MIE: Suppression of Keap1 cysteine oxidation → Nrf2 inhibition
Biological Plausibility: Strong (Keap1–Cul3 represses Nrf2 when Keap1 Cys remain reduced).
Empirical Support: Moderate–Strong (ARE-reporter/Nrf2 nuclear assays respond to redox manipulation; reversal by Nrf2 activators).
2. KE1: Nrf2 pathway inhibition (ARE targets down)
Biological Plausibility: Strong (Nrf2 drives SLC7A11/GPX4/GCLC).
Empirical Support: Strong (loss of these targets lowers GSH/NADPH and raises susceptibility to lipid peroxidation).
3. KE2: Lipid-peroxidation overload
Biological Plausibility: Strong (PL-OOH accumulation with GPX4 shortfall).
Empirical Support: Strong (BODIPY-C11↑; 4-HNE/MDA↑; rescued by ferrostatin-1/liproxstatin-1/DFO).
4. KE3: Hepatocyte ferroptosis
Biological Plausibility: Strong (iron-dependent, GPX4-limited death).
Empirical Support: Moderate–Strong (mode-specific rescue; histology/biochemistry improvements).
5. AO: Liver failure
Biological Plausibility: Strong (massive hepatocellular loss impairs function).
Empirical Support: Moderate (preclinical models; translational biomarkers align).

Known modulating factors:
Modulating Factor (MF) | Influence or Outcome | KER(s) involved
Labile iron pool (↑) | Lowers threshold for KE2/KE3 | KE2→KE3/KE4
Membrane PUFA / ACSL4 (↑) | Amplifies lipid-peroxidation | KE1→KE2
Baseline Nrf2 tone (low) | Sensitizes to KE1 suppression | MIE→KE1
NADPH supply (low, PPP defects) | Worsens GSH regeneration | KE1→KE2
Co-medications (DDI) | Can depress Nrf2/thiol metabolism | MIE→KE1; KE1→KE2
Age/comorbidities (NAFLD, hemochromatosis) | Increase iron/oxidative load | KE2→KE4; AO

Quantitative considerations:
Key Event / Relationship | Quantitative Evidence | Thresholds | Temporal Concordance
MIE (Keap1 Cys oxidation suppressed) | % decrease in Keap1 Cys oxidation vs Nrf2 nuclear levels | ≥30–50% Nrf2 nuclear reduction impacts ARE output | 0.5–2 h
KE1 (Nrf2 inhibited) | Composite ARE score vs GSH/NADPH | ≥30% drop in ARE score lowers GSH/NADPH | 2–6 h
KE1→KE2 | ARE score vs BODIPY-C11 & GPX4 activity | GPX4 activity ≤70% + BODIPY-C11 ≥150% baseline predicts KE3 | 4–12 h
KE2→KE3 | Lipid-ROS vs ferroptosis markers | Lipid-ROS ≥200% baseline with iron-rescue sensitivity | 6–24 h
KE3→AO | Ferroptosis burden vs ALT/AST, INR | Model-dependent; sustained KE3 correlates with INR ≥1.5 | ≥24–72 h

Potential applications:
This AOP supports screening and prioritization of redox-active chemicals, read-across for materials impacting the Keap1–Nrf2 axis, and risk mitigation in drug/formulation design by monitoring Nrf2–SLC7A11–GPX4 integrity and iron/lipid peroxidation loads. In DILI programs, composite KE2 metrics (BODIPY-C11↑ + GPX4↓ + LIP↑) can flag ferroptosis risk before overt injury, while Nrf2 activation or ferroptosis inhibitors serve as mechanistic countermeasures in exploratory studies.

References:
-
Cai et al., “A novel KEAP1 inhibitor, tiliroside, activates NRF2 to protect against acetaminophen-induced liver injury” (2025, PMC11868432)​
-
Cai et al., “USP25 regulates KEAP1-NRF2 anti-oxidation axis and its inactivation protects acetaminophen-induced liver injury in male mice” (2023, Nature Comm)​
-
Sato et al., “Sensor systems of KEAP1 uniquely detecting oxidative and electrophilic stresses in vivo” (2024, Science Direct)​
-
Zhou et al., “The Nrf2 Pathway in Liver Diseases” (2022, Front Cell Dev Biol)​
-
Bardallo et al., “Nrf2 and oxidative stress in liver ischemia/reperfusion injury” (2022, FEBS J)​
-
Yang et al., “ELANE enhances KEAP1 protein stability and reduces Nrf2 activity, promoting MAFLD” (2025, Cell Death Disease)​
-
Seedorf et al., “Selective disruption of NRF2-KEAP1 interaction leads to hepatoprotection” (2022, PMC9971056)​
-
“KEAP1 retention in phase-separated p62 bodies drives pathological NRF2 activation and liver injury when autophagy is impaired” (2025, PMC12238652)​
-
Zhou et al., “The role of Keap1-Nrf2 signaling pathway in the treatment of liver diseases” (2024, ScienceDirect)​
-
“CH7450924, a KEAP1-NRF2 interaction inhibitor, suppresses inflammatory cytokine expression in the kidney and liver” (2025, Nature Sci Rep)​
-
“Roles of the Keap1/Nrf2 pathway and mitophagy in liver diseases” (2025, PubMed 41116207)​
-
Mohs et al., “Nrf2 target gene expression supplementation after Keap1 knockout in stress response” (2021, referenced in Front Cell Dev Biol)​
-
Shin et al., “CDDO-Im prevents hepatic lipid accumulation via Nrf2 activation” (2009, referenced in Front Cell Dev Biol)​
-
Sano et al., “Nrf2 activation in fatty liver disease model” (2021, referenced in Front Cell Dev Biol)​
-
Yan et al., “Natural Nrf2 activators alleviate NAFLD by Keap1 regulation” (2018, referenced in Front Cell Dev Biol)​
-
Shen et al., “Natural Nrf2 activators in NAFLD prevention” (2019, referenced in Front Cell Dev Biol)​
-
Yang et al., “Ginkgolide B as Nrf2 activator protects liver” (2020, referenced in Front Cell Dev Biol)​
-
Cuadrado et al., “Nrf2 activation as oncology preventive mechanism” (2019, referenced in Front Cell Dev Biol)​
-
Villanueva et al., “Nrf2 role in viral hepatitis and NAFLD” (2019, referenced in Front Cell Dev Biol)​
-
Taguchi et al., “Nrf2 activation protects from aflatoxin B1 hepatotoxicity” (2016, referenced in Front Cell Dev Bio)
-
Takafumi Suzuki et al., "Molecular Mechanism of Cellular Oxidative Stress Sensing by Keap1"(2019, Cell reports)